TYW1 (Homo sapiens): relations recorded in HumanCyc
Pathway Commons derived these pairs by rule from the database's reactions. Any PMIDs belong to those reactions, and may not test the pair.

TYW1 catalyses a step that follows the step catalysed by AGXT [PMID 6783036]; AGXT2 [PMID 20018850]; CTH [PMID 19261609, 23600844]; GPT [PMID 1931970]; GPT2 [PMID 11863375]; HOGA1 [PMID 21998747]; KYAT1 [PMID 7883047]; KYAT3; LDHD [PMID 11955284, 12127981]; MAT1A [PMID 9175157]; MAT2A [PMID 9175157]; MAT2B [PMID 9175157]; ME1; ME2; ME3; MPST [PMID 16107337]; NPL; PKLR [PMID 3126495]; PKM [PMID 1854723]; SDS [PMID 18342636]; SLC16A1; SLC16A7 [PMID 9786900]; SLC16A8.
TYW1 catalyses a step that precedes the step catalysed by MARS1; MARS2; MAT1A [PMID 9175157]; MAT2A [PMID 9175157]; MAT2B [PMID 9175157].